MNXR204597: reaction in the MetaNetX namespace

Reaction: Digoxin 16-Glucuronide [side 1] = Digoxin 16-Glucuronide [side 2]
Mass and charge balanced. Transport between compartments.

The same reaction in each source database:
- VMH DIGOXIN_GLCt: Digoxin 16-Glucuronide [extracellular] => Digoxin 16-Glucuronide [cytosol]
- VMH DIGOXIN_GLCtex: Digoxin 16-Glucuronide [extracellular] => Digoxin 16-Glucuronide [periplasm]
